MNXR166183: [myosin light-chain] kinase

Reaction: L-seryl-[myosin light chain] + ATP = O-phospho-L-seryl-[myosin light chain] + ADP
Not balanced or not checked.
Compounds:
- L-seryl-[myosin light chain] (MNXM1090689; rheaG:13684)
- ATP (MNXM3; chebi:30616), C10H12N5O13P3, charge -4, SMILES NC1=NC=NC2=C1N=CN2[C@@H]1O[C@H](COP(=O)([O-])OP(=O)([O-])OP(=O)([O-])[O-])[C@@H](O)[C@H]1O
- O-phospho-L-seryl-[myosin light chain] (MNXM1090690; rheaG:13685)
- ADP (MNXM40333; chebi:456216), C10H12N5O10P2, charge -3, SMILES NC1=NC=NC2=C1N=CN2[C@@H]1O[C@H](COP(=O)([O-])OP(=O)([O-])[O-])[C@@H](O)[C@H]1O
EC numbers: 2.7.11.18 ([myosin light-chain] kinase)

The same reaction in each source database:
- Rhea 22004: L-seryl-[myosin light chain] + ATP = O-phospho-L-seryl-[myosin light chain] + ADP + H(+)
